Category: Bone
Organism: Homo sapiens
Source: PanglaoDB, organ

Members (201):
1. ABCB1, ABCG2, ACE, ACP5, ADGRG1, AGER, ALDH1A1, ALPL, ANGPT1, ANPEP, APC, AQP9, ARID3A, BAALC, BGLAP, BMI1, BMP1, C5AR1, CA2, CALB1, CASR, CCL11, CCL3, CCN5, CD33, CD34, CD44, CD48, CD59, CD68, CDCP1, CDH2, COL11A1, COL11A2, COL12A1, COL1A1, CTNNAL1, CTSK, CX3CL1, CX3CR1, CXCL12, CXCR4, CYP27B1, CYSLTR1, DCSTAMP, DNMT3B, EFNB2, EGFL6, EGFL7, EGR1
2. EGR3, ELF1, EPHB1, EPHB4, ERG, ESAM, ESR1, F2R, FAS, FGD5, FGF23, FGFR1, FGFR2, FLT3, FOXO1, G0S2, GATA2, GATA3, GFI1, GFI1B, GJB1, GNL3, GPER1, GPR171, GRM8, HHEX, HIF1A, HLF, HLX, HMGB3, HOXB5, IBSP, IL33, IL3RA, INSR, IRAK3, ITGA2, ITGA2B, ITGA4, ITGA5, ITGA6, ITGAV, ITGB1, ITGB3, ITGB5, ITPR3, KCNMA1, KIT, KITLG, LRP4
3. LRP5, LTB4R, LYL1, MAFF, MAGED1, MECOM, MEIS1, MGST1, MITF, MMP13, MMP9, MPL, MYADM, MYCN, MYCT1, NCOR2, NEO1, NF2, NFE2, NFKB1, NFKB2, NKX2-3, NKX3-1, NLRP3, NOD1, NOD2, NOTCH1, NOTCH2, NPNT, NRP2, OLFML1, OLFML2B, ONECUT1, OSCAR, P2RX4, P2RX5, P2RY6, P86547, PARD6G, PBX2, PDPN, PENK, PFN1, PHEX, PITX2, PLCD4, PLXDC2, POSTN, PRNP, PROCR
4. PROM1, PTH1R, PTPRA, PTPRC, PTPRE, PTPRS, RAB3B, RGS18, ROBO4, RUNX1, RUNX2, SEMA4D, SERPINF1, SFRP4, SLAMF1, SLC2A1, SLC39A14, SLC6A6, SMAD4, SNX10, SOCS3, SOST, SP7, SPN, SPP1, TAF7, TAL1, TAS1R3, TEK, TET2, TGFB2, THRA, THSD1, THY1, TLR2, TLR4, TLR5, TNFRSF10A, TNFRSF11A, TNFRSF11B, TNFSF11, TRAF6, TREM2, TRPC6, TRPV5, TXNIP, VCAM1, VDR, VWF, WNT5A
5. ZBTB7A